Organism: Corynebacterium aurimucosum (strain ATCC 700975 / DSM 44827 / CIP 107346 / CN-1) (Corynebacterium nigricans)

Member: Glucose-1-phosphate adenylyltransferase, gene glgC (cauri_0998), UniProt C3PFJ1, EC 2.7.7.27
  alpha-D-glucose 1-phosphate + ATP + H(+) = ADP-alpha-D-glucose + diphosphate [RHEA:12120]
  Function: Involved in the biosynthesis of ADP-glucose, a building block required for the elongation reactions to produce glycogen. Catalyzes the reaction between ATP and alpha-D-glucose 1-phosphate (G1P) to produce pyrophosphate and ADP-Glc.
  Evidence for the pathway: by sequence model

Pathway: glycogen biosynthesis (glycan biosynthesis) in Corynebacterium aurimucosum (strain ATCC 700975 / DSM 44827 / CIP 107346 / CN-1) (Corynebacterium nigricans).
